Lipoprotein biosynthesis (signal peptide cleavage) in Brucella abortus (strain 2308)

Class: Protein modification

Member: Lipoprotein signal peptidase, gene lspA (BAB1_0148), UniProt Q2YNY8, EC 3.4.23.36
  Release of signal peptides from bacterial membrane prolipoproteins. Hydrolyzes -Xaa-Yaa-Zaa-|-(S,diacylglyceryl)Cys-, in which Xaa is hydrophobic (preferably Leu), and Yaa (Ala or Ser) and Zaa (Gly or Ala) have small, neutral side chains.
  Location: Cell inner membrane; Multi-pass membrane protein
  Function: This protein specifically catalyzes the removal of signal peptides from prolipoproteins.
  Evidence for the pathway: by sequence model
